MNXR184117: eukaryotic sulfide quinone oxidoreductase

Reaction: hydrogen sulfide (MNXM1366460) + H(+) (MNXM1) + an electron-transfer quinone (MNXM2824) + glutathione (MNXM490899) = an electron-transfer quinol (MNXM162252) + S-sulfanylglutathione (MNXM2032)
Mass and charge balanced.
Compounds:
- hydrogen sulfide (MNXM1366460; chebi:29919), HS, charge -1, SMILES [H][S-]
- H(+) (MNXM1; mnx:PROTON), H, charge 1, SMILES [H+]
- an electron-transfer quinone (MNXM2824; metacycM:ETR-Quinones), C6O2*4, charge 0, SMILES [*]C1=C([*])C(=O)C([*])=C([*])C1=O
- glutathione (MNXM490899; chebi:57925), C10H16N3O6S, charge -1, SMILES [NH3+][C@@H](CCC(=O)N[C@@H](CS)C(=O)NCC(=O)[O-])C(=O)[O-]
- an electron-transfer quinol (MNXM162252; metacycM:ETR-Quinols), C6H2O2*4, charge 0, SMILES [*]C1=C([*])C(O)=C([*])C([*])=C1O
- S-sulfanylglutathione (MNXM2032; chebi:58905), C10H16N3O6S2, charge -1, SMILES [NH3+][C@@H](CCC(=O)N[C@@H](CSS)C(=O)NCC(=O)[O-])C(=O)[O-]
EC numbers: 1.8.5.8 (eukaryotic sulfide quinone oxidoreductase)

The same reaction in each source database:
- MetaCyc RXN-19036: hydrogen sulfide + glutathione + an electron-transfer quinone => S-sulfanylglutathione + an electron-transfer quinol
- ModelSEED rxn41556: GSH + H+ + H2S + ETR-Quinones = S-Sulfanylglutathione + ETR-Quinols
